styrene degradation (MetaCyc pathway; reactions matched in BKMS-react)

1. styrene + FADH2 + O2 = (S)-2-phenyloxirane + FAD + H2O
   enzyme: styrene monooxygenase (EC 1.14.14.11)
   note: natural substrates
   ids: KEGG R05488; MetaCyc RXN-12764; BRENDA BR49865
2. (S)-styrene oxide = phenylacetaldehyde
   enzyme:  (EC 5.3.99); styrene-oxide isomerase (EC 5.3.99.7)
   note: natural substrates
   ids: MetaCyc RXN-12765; BRENDA BS427809
3. phenylacetaldehyde + NAD+ + H2O = phenylacetate + NADH + H+
   enzyme: aminobutyraldehyde dehydrogenase (EC 1.2.1.19) [Homo sapiens ALDH1A1, ALDH9A1, ALDH2; Mus musculus Aldh1a1, Aldh9a1, Aldh2; Escherichia coli K-12 patD, puuC; Arabidopsis thaliana ALDH10A8, ALDH10A9]; aldehyde dehydrogenase (NAD+) (EC 1.2.1.3) [Homo sapiens ALDH1A1, ALDH1B1, ALDH3A2, ALDH3B2, ALDH7A1, ALDH9A1, ALDH2; Mus musculus Aldh1a1, Aldh1a7, Aldh1b1, Aldh3a2, Aldh3b2, Aldh3b3, Aldh7a1, Aldh9a1, Aldh2; Saccharomyces cerevisiae S288C ALD2, ALD3, HFD1; Arabidopsis thaliana ALDH22A1, ALDH2B4, ALDH2B7, ALDH2C4, ALDH3F1, ALDH3H1, ALDH3I1, ALDH7B4; Bacillus subtilis subsp. subtilis str. 168 ywdH, aldX, dhaS, aldY]; phenylacetaldehyde dehydrogenase (EC 1.2.1.39) [Escherichia coli K-12 feaB]; aldehyde dehydrogenase [NAD(P)+] (EC 1.2.1.5) [Homo sapiens ALDH3A1, ALDH3B1; Mus musculus Aldh3a1, Aldh3b1; Saccharomyces cerevisiae S288C ALD4]; betaine-aldehyde dehydrogenase (EC 1.2.1.8) [Homo sapiens ALDH7A1; Mus musculus Aldh7a1; Escherichia coli K-12 betA, betB; Arabidopsis thaliana ALDH10A8, ALDH10A9; Bacillus subtilis subsp. subtilis str. 168 gbsA]; aldehyde ferredoxin oxidoreductase (EC 1.2.7.5)
   note: NADP+ (see R02537); natural substrates
   ids: KEGG R02536; MetaCyc PHENDEHYD-RXN; SABIO-RK 2456; BRENDA BR36781,BS374293
Gene names in square brackets are Swiss-Prot proteins with that EC number.